MNXR199462: reaction in the MetaNetX namespace

Reaction: (2E)-but-2-enoyl-AMP + a soluble [acyl-carrier protein] = a crotonyl-[acp] + H(+) + AMP
Mass and charge balanced.
Compounds:
- (2E)-but-2-enoyl-AMP (MNXM1378604; chebi:194098), C14H17N5O8P, charge -1, SMILES C/C=C/C(=O)OP(=O)([O-])OC[C@H]1O[C@@H](N2C=NC3=C2N=CN=C3N)[C@H](O)[C@@H]1O
- a soluble [acyl-carrier protein] (MNXM740695; metacycM:ACP), C14H25N3O8PS*2, charge -1, SMILES [*]N[C@@H](COP(=O)([O-])OCC(C)(C)[C@@H](O)C(=O)NCCC(=O)NCCS)C([*])=O
- a crotonyl-[acp] (MNXM1562825; metacycM:Crotonyl-ACP), C18H29N3O9PS*2, charge -1, SMILES [*]N[C@@H](COP(=O)([O-])OCC(C)(C)[C@@H](O)C(=O)NCCC(=O)NCCSC(=O)/C=C/C)C([*])=O
- H(+) (MNXM1; mnx:PROTON), H, charge 1, SMILES [H+]
- AMP (MNXM728294; chebi:456215), C10H12N5O7P, charge -2, SMILES NC1=NC=NC2=C1N=CN2[C@@H]1O[C@H](COP(=O)([O-])[O-])[C@@H](O)[C@H]1O

The same reaction in each source database:
- MetaCyc RXN-22668: (crotonyl)adenylate + a soluble [acyl-carrier protein] => a crotonyl-[acp] + AMP + H+
